Possible Homo sapiens genes, matched automatically to the figure's text: TRAF2, BIK, CXCL10, RELA, CALD1, NCF1, PNMT, INMT, HNMT, CTNNB1, APC, SHH, KIF7, SMO, SUFU, BCL2

Caption: Pathway modeling. Integrated genome to phenome scale signaling pathways involved in CRC. KEGG pathway was used to map the gene signatures for signaling and metabolic reconstruction
Paper: Genome wide meta-analysis of cDNA datasets reveals new target gene signatures of colorectal cancer based on systems biology approach. Umair Ilyas, et al. J Biol Res (Thessalon). 2020 Dec;27:8. PMC7278058, F6
Pathway figure: Pathway modeling
